MNXR206594: reaction in the MetaNetX namespace

Reaction: 1-phosphatidyl-1D-myo-inositol 5-phosphate(3-) + ATP = 1-phosphatidyl-1D-myo-inositol 3,5-bisphosphate(5-) + ADP
Not balanced or not checked.
Compounds:
- 1-phosphatidyl-1D-myo-inositol 5-phosphate(3-) (MNXM1560360; vmhM:CE5101), C44H75O16P2, charge -3, SMILES CCCCC/C=C/C/C=C/C/C=C/C/C=C/CCC(=O)O[C@H](COC(=O)CCCCCCCCCCCCCCC)COP(=O)([O-])O[C@@H]1[C@@H](O)[C@H](OP(=O)([O-])[O-])[C@@H](O)[C@H](O)[C@H]1O
- ATP (MNXM3; chebi:30616), C10H12N5O13P3, charge -4, SMILES NC1=NC=NC2=C1N=CN2[C@@H]1O[C@H](COP(=O)([O-])OP(=O)([O-])OP(=O)([O-])[O-])[C@@H](O)[C@H]1O
- 1-phosphatidyl-1D-myo-inositol 3,5-bisphosphate(5-) (MNXM1564051; vmhM:pail35p_hs), C11H14O19P3*2, charge -5, SMILES [*]C(=O)OC[C@H](COP(=O)([O-])O[C@@H]1[C@H](O)[C@H](OP(=O)([O-])[O-])[C@@H](O)[C@H](OP(=O)([O-])[O-])[C@H]1O)OC([*])=O
- ADP (MNXM40333; chebi:456216), C10H12N5O10P2, charge -3, SMILES NC1=NC=NC2=C1N=CN2[C@@H]1O[C@H](COP(=O)([O-])OP(=O)([O-])[O-])[C@@H](O)[C@H]1O

The same reaction in each source database:
- VMH RE2973G: ATP + 1-phosphatidyl-1D-myo-inositol 5-phosphate(3-) => h + ADP + 1-phosphatidyl-1D-myo-inositol 3,5-bisphosphate(5-)
